A KEGG ortholog group

The ortholog described above: IclR family transcriptional regulator, DeLey-Doudoroff pathway activator
KEGG ortholog K28897
Symbol: gacR
